RHEA:71259: 2 Na(+)(out) + phosphate(out) = 2 Na(+)(in) + phosphate(in)

Left side:
- 2 x Na(+) [sodium(1+)] (outside): CHEBI:29101; formula Na, charge 1; SMILES [Na+]
- phosphate [hydrogenphosphate] (outside): CHEBI:43474; formula HO4P, charge -2; SMILES O=P([O-])([O-])O
Right side:
- 2 x Na(+) [sodium(1+)] (inside): CHEBI:29101; formula Na, charge 1; SMILES [Na+]
- phosphate [hydrogenphosphate] (inside): CHEBI:43474; formula HO4P, charge -2; SMILES O=P([O-])([O-])O
Reaction SMILES (left to right): [Na+].[Na+].O=P([O-])([O-])O>>[Na+].[Na+].O=P([O-])([O-])O
Status: approved, transport across a membrane, chemically balanced.
Gene Ontology function: GO:0005436 sodium:phosphate symporter activity
Cross-references: Reactome R-HSA-427605.3; Reactome R-HSA-427645.3

Enzymes curated in Swiss-Prot (20 proteins, 12 organisms):
- Homo sapiens (Human): SLC20A2, Sodium-dependent phosphate transporter 2 (Q08357; experimental; PMID:12205090, PMID:15955065, PMID:16790504, PMID:17494632, PMID:22327515, PMID:28722801, PMID:30704756); SLC34A3, Sodium-dependent phosphate transport protein 2C (Q8N130; physiological direction left-to-right; experimental; PMID:11880379); SLC20A1, Sodium-dependent phosphate transporter 1 (Q8WUM9; experimental; PMID:11009570, PMID:16790504, PMID:17494632, PMID:19726692, PMID:7929240, PMID:8041748)
- Mus musculus (Mouse): Slc20a1, Sodium-dependent phosphate transporter 1 (Q61609; by similarity); Slc34a3, Sodium-dependent phosphate transport protein 2C (Q80SU6; physiological direction left-to-right; experimental; PMID:12690469, PMID:16113079); Slc20a2, Sodium-dependent phosphate transporter 2 (Q80UP8; experimental; PMID:11003594, PMID:23968976, PMID:26822507, PMID:30721528)
- Plasmodium falciparum: PiT, Sodium-dependent phosphate transporter (Q7YUD6; physiological direction left-to-right; experimental; PMID:17006451)
- Rattus norvegicus (Rat): Slc20a2, Sodium-dependent phosphate transporter 2 (Q63488; experimental; PMID:19073637, PMID:8041748); Slc34a3, Sodium-dependent phosphate transport protein 2C (Q8K4R8; physiological direction left-to-right; experimental; PMID:11880379); Slc20a1, Sodium-dependent phosphate transporter 1 (Q9JJP0; experimental; PMID:9528951)
- Saccharomyces cerevisiae (strain ATCC 204508 / S288c) (Baker's yeast): PHO89, Phosphate permease PHO89 (P38361; physiological direction left-to-right; experimental; PMID:23216645, PMID:23770362, PMID:9671031)
- Toxoplasma gondii (strain ATCC 50861 / VEG): PIT, Sodium-dependent phosphate transporter (B6KFA9; physiological direction left-to-right; experimental; PMID:33383579, PMID:36094254)
- Bos taurus (Bovine): SLC20A2, Sodium-dependent phosphate transporter 2 (A1A4I1; by similarity)
- Cricetulus griseus (Chinese hamster) (Cricetulus barabensis griseus): SLC20A2, Sodium-dependent phosphate transporter 2 (Q9ES44; by similarity)
- Felis catus (Cat) (Felis silvestris catus): Slc20a1, Sodium-dependent phosphate transporter 1 (O97596; by similarity); SLC20A2, Sodium-dependent phosphate transporter 2 (Q95L97; by similarity)
- Pongo abelii (Sumatran orangutan) (Pongo pygmaeus abelii): SLC20A1, Sodium-dependent phosphate transporter 1 (Q5R9L5; by similarity)
- Xenopus laevis (African clawed frog): slc20a2, Sodium-dependent phosphate transporter 2 (Q5XHF9; by similarity)
- Xenopus tropicalis (Western clawed frog) (Silurana tropicalis): slc20a2, Sodium-dependent phosphate transporter 2 (Q28E01; by similarity); slc20a1, Sodium-dependent phosphate transporter 1 (Q5BL44; by similarity)

Literature: PMID:16113079
